The TMEM263 (TMEM263) Family (TC 8.A.101)
=========================================

Transporter Classification Database family. Class 8: Accessory Factors Involved in Transport; subclass 8.A: Auxiliary transport proteins. 4 transport systems.

8.A.101.1.1  TMEM263 of 116 aas and 2 TMSs. Forms a complex with the Slick (1.A.1.3.6) and Slack (1.A.1.3.4) channels which can form a heteromeric complex with TMEM263 and other proteins which are presumed to regulate these channels (Rizzi et al. 2015).
  Example: TMEM263 of Homo sapiens
  Protein: TMEM263 (Q8WUH6) - Transmembrane protein 263 - Homo sapiens (Human) - 2 TMS - Membrane / Multi-pass membrane protein

8.A.101.1.2  Uncharacterized protein of 128 aas.
  Example: UP of Mizuhopecten yessoensis (Yesso scallop)
  Protein: XP_021364688.1 - uncharacterized protein LOC110457659 - Mizuhopecten yessoensis

8.A.101.1.3  Uncharacterized protein of 105 aas
  Example: UP of Biomphalaria glabrata
  Protein: XP_013064628.1 - PREDICTED: uncharacterized protein LOC106053593 - Biomphalaria glabrata - 1 TMS

8.A.101.1.4  Uncharacterized protein of 83 aas
  Example: UP of Exaiptasia pallida
  Protein: XP_020894714.1 - uncharacterized protein LOC110233737 - Exaiptasia pallida - 1 TMS